Pathway: zymosterol biosynthesis
Organism: Triticum aestivum (Wheat)

Class: Steroid biosynthesis

Sub-pathway: zymosterol from lanosterol
Step 1 of 6: Obtusifoliol 14-alpha demethylase, gene CYP51, UniProt P93596, EC 1.14.14.154
  a 14alpha-methyl steroid + 3 reduced [NADPH--hemoprotein reductase] + 3 O2 = a Delta(14) steroid + formate + 3 oxidized [NADPH--hemoprotein reductase] + 4 H2O + 4 H(+) [RHEA:54028]
  Cofactors: heme
  Location: Membrane. Membrane; Single-pass membrane protein
